Compound: Glaucarubin
KEGG compound C08760

Properties
* Formula: C25H36O10
* Exact mass: 496.2308
* Mol weight: 496.55

Classification
* Phytochemical compounds > Terpenoids > Triterpenoids (C30) > Dammarenes

Cross-references
* CAS: 1448-23-3
* PubChem: 10953
* ChEBI: 5370
* KNApSAcK: C00003710
* J-GLOBAL: J34.246G
